# 2'-deoxyribonucleoside 5'-monophosphate phosphohydrolase
KEGG reaction R10776

Equation:
Deoxynucleoside 5'-phosphate + H2O <=> Deoxynucleoside + Orthophosphate

Compounds:
  H2O (C00001, H2O)
  Orthophosphate (C00009, H3PO4)
  Deoxynucleoside 5'-phosphate (C00676, C5H10O6PR)
  Deoxynucleoside (C02269, C5H9O3R)

Substrate-product pairs:
  Deoxynucleoside 5'-phosphate / Deoxynucleoside (RC00017)

Enzymes:
  5'-deoxynucleotidase (EC 3.1.3.89)

Orthologs:
  5'-deoxynucleotidase (yfbR, K08722): E. coli yfbR

Cross-references:
  RHEA: 36170
